Casp7: innate immunity interactions
Curated in InnateDB. Organism: Mus musculus.

- Cleavage reaction involving ASCC2 and Casp7 (cleavage; Casp7 as enzyme, ASCC2 as enzyme target). protease assay, PMID 18667412
- Cleavage reaction involving Casp1 and Casp7 (cleavage; Casp1 as enzyme, Casp7 as enzyme target). protease assay, PMID 18667412
- Cleavage reaction involving EIF2D and Casp7 (cleavage; Casp7 as enzyme, EIF2D as enzyme target). protease assay, PMID 18667412
- Cleavage reaction involving EIF4H and Casp7 (cleavage; Casp7 as enzyme, EIF4H as enzyme target). protease assay, PMID 18667412
- Cleavage reaction involving GIT2 and Casp7 (cleavage; Casp7 as enzyme, GIT2 as enzyme target). protease assay, PMID 18667412
- Cleavage reaction involving GZMB and Casp7 (protein cleavage; GZMB as enzyme, Casp7 as enzyme target). protease assay, macrophage, ascites, PMID 17283187
- Cleavage reaction involving Gzmb and Casp7 (protein cleavage; Gzmb as enzyme, Casp7 as enzyme target). protease assay, macrophage, ascites, PMID 17283187; protease assay, PMID 9174624
- Cleavage reaction involving Gzmb and Casp7 (protein cleavage; Gzmb as enzyme, Casp7 as enzyme target; Gzmb dna). protease assay, macrophage, ascites, PMID 17283187; protease assay, PMID 9174624
- Cleavage reaction involving MCM3 and Casp7 (cleavage; Casp7 as enzyme, MCM3 as enzyme target). protease assay, PMID 18667412
- Cleavage reaction involving PSEN1 and Casp7 (cleavage; Casp7 as enzyme, PSEN1 as enzyme target). protease assay, PMID 10069390
- Cleavage reaction involving PSEN2 and Casp7 (cleavage; Casp7 as enzyme, PSEN2 as enzyme target). protease assay, PMID 10069390
- Cleavage reaction involving VPS72 and Casp7 (cleavage; Casp7 as enzyme, VPS72 as enzyme target). protease assay, PMID 18667412